ellipticine
Equus caballus, Comparative Toxicogenomics Database, MeSH C034192

Interactions in context:
- Protons inhibits the reaction [ellipticine binds to FTL protein] (PMID 30914192)
